Pathway: selenocysteinyl-tRNA(Sec) biosynthesis
Organism: Salmonella agona (strain SL483)

Class: Aminoacyl-tRNA biosynthesis

Sub-pathway: L-seryl-tRNA(Sec) from L-serine and tRNA(Sec)
Step 1 of 1: Serine--tRNA ligase, gene serS (SeAg_B0968), UniProt B5F146, EC 6.1.1.11
  tRNA(Ser) + L-serine + ATP = L-seryl-tRNA(Ser) + AMP + diphosphate + H(+) [RHEA:12292]
  tRNA(Sec) + L-serine + ATP = L-seryl-tRNA(Sec) + AMP + diphosphate + H(+) [RHEA:42580]
  Location: Cytoplasm
  Evidence for the pathway: by sequence model

Sub-pathway: selenocysteinyl-tRNA(Sec) from L-seryl-tRNA(Sec) (bacterial route)
Step 1 of 1: L-seryl-tRNA(Sec) selenium transferase, gene selA (SeAg_B3897), UniProt B5EX94, EC 2.9.1.1
  L-seryl-tRNA(Sec) + selenophosphate + H(+) = L-selenocysteinyl-tRNA(Sec) + phosphate [RHEA:22728]
  Cofactors: pyridoxal 5'-phosphate
  Location: Cytoplasm
  Function: Converts seryl-tRNA(Sec) to selenocysteinyl-tRNA(Sec) required for selenoprotein biosynthesis.
  Evidence for the pathway: by sequence model
